Automatic matches of the figure's words to Homo sapiens gene names (unchecked): HORMAD1, RNF212, BCR, IGKV3D-20

Caption: Timeline of chromosomal and DNA events during oocyte meiotic prophase. Magenta lines indicate homolog axes associated with HORMAD1. Red “explosions” represent unrepaired DSBs. Transparent boxes indicate repair pathways that are unavailable following desynapsis in diplotene. Inter-sister repair is actively impeded by RNF212-dependent reassociation of HORMAD1 with desynapsed homolog axes. Consequently, residual DSBs persist and robustly signal via the DNA-damage response pathway. The integrated level of damage signaling from all residual DSBs dictates whether an individual oocyte undergoes apoptosis or survives to form a primordial follicle and become established in the ovarian reserve.
Paper: Impeding DNA Break Repair Enables Oocyte Quality Control. Huanyu Qiao, et al. Mol Cell. 2018 Oct 18;72(2):211-221.e3. PMC6426715, F7
Pathway figure: Logic of pre-follicle oocyte quality control
